RHEA:11444: chondro-4-sulfatase

Enzyme classification: EC 3.1.6.9, chondro-4-sulfatase
Equation: 4-deoxy-beta-D-gluc-4-enuronosyl-(1->3)-N-acetyl-D-galactosamine 4-sulfate + H2O = 4-deoxy-beta-D-gluc-4-enuronosyl-(1->3)-N-acetyl-D-galactosamine + sulfate + H(+)
Left side:
- 4-deoxy-beta-D-gluc-4-enuronosyl-(1->3)-N-acetyl-D-galactosamine 4-sulfate [2-acetamido-2-deoxy-3-O-(4-deoxy-α-L-threo-hex-4-enopyranosyluronate)-4-O-sulfonato-D-galactopyranose(2−)]: CHEBI:83963; formula C14H19NO14S, charge -2; SMILES CC(=O)N[C@H]1C(O)O[C@H](CO)[C@H](OS(=O)(=O)[O-])[C@@H]1O[C@@H]1OC(C(=O)[O-])=C[C@H](O)[C@H]1O
- H2O [water]: CHEBI:15377; formula H2O, charge 0; SMILES O
Right side:
- 4-deoxy-beta-D-gluc-4-enuronosyl-(1->3)-N-acetyl-D-galactosamine [3-O-(4-deoxy-α-L-threo-hex-4-enopyranosyluronate)-D-galactosamine(1−)]: CHEBI:57850; formula C14H20NO11, charge -1; SMILES CC(=O)N[C@H]1C(O)O[C@H](CO)[C@H](O)[C@@H]1O[C@@H]1OC(C(=O)[O-])=C[C@H](O)[C@H]1O
- sulfate: CHEBI:16189; formula O4S, charge -2; SMILES O=S(=O)([O-])[O-]
- H(+) [hydron]: CHEBI:15378; formula H, charge 1; SMILES [H+]
Reaction SMILES (left to right): CC(=O)N[C@H]1C(O)O[C@H](CO)[C@H](OS(=O)(=O)[O-])[C@@H]1O[C@@H]1OC(C(=O)[O-])=C[C@H](O)[C@H]1O.[H]O[H]>>CC(=O)N[C@H]1C(O)O[C@H](CO)[C@H](O)[C@@H]1O[C@@H]1OC(C(=O)[O-])=C[C@H](O)[C@H]1O.O=S(=O)([O-])[O-].[H+]
Status: approved, chemically balanced.
Gene Ontology function: GO:0033887 chondro-4-sulfatase activity
Cross-references: MetaCyc CHONDRO-4-SULFATASE-RXN; KEGG R03517

Literature: PMID:5647268, PMID:13772, PMID:5595107
